MetaCyc pathway: flaviolin dimer and mompain biosynthesis

9 reactions in ModelSEED biochemistry, ordered through shared intermediates.

1. rxn41997 | unnamed reaction | 5 H+ + 5 Malonyl-CoA => H2O + 5 CoA + 5 CO2 + 1,3,6,8-Naphthalenetetrol | EC 2.3.1.233
2. rxn25941 | RXN-9930.c | H2O + 1,3,6,8-Naphthalenetetrol <=> 5 H+ + Flaviolin
3. rxn14013 | flaviolin,NADPH:oxygen oxidoreductase | NADPH + O2 + H+ + 2 Flaviolin => 2 H2O + NADP + 3,3'-Biflaviolin | EC 1.14.21.7
4. rxn14083 | flaviolin,NADPH:oxygen oxidoreductase | NADPH + O2 + H+ + 2 Flaviolin => 2 H2O + NADP + 3,8'-Biflaviolin | EC 1.14.21.7
5. rxn25942 | RXN-9931.c | 5 CoA + CO2 + 1,3,6,8-Naphthalenetetrol => 5 Malonyl-CoA
6. rxn41887 | THN monooxygenase | O2 + 1,3,6,8-Naphthalenetetrol => H2O + H+ + Flaviolin
7. rxn43741 | unnamed reaction | O2 + 2 H+ + 2 Flaviolin + 2 Reduced-ferredoxins <=> 2 H2O + 3,3'-Biflaviolin + 2 Oxidized-ferredoxins | EC 1.14.19.69
8. rxn44328 | unnamed reaction | NADH + O2 + H+ + Flaviolin => H2O + NAD + 2,5,7,8-tetrahydroxynaphthalene-1,4-dione
9. rxn45671 | unnamed reaction | O2 + 2 H+ + 2 Flaviolin + 2 Reduced-ferredoxins <=> 2 H2O + 3,8'-Biflaviolin + 2 Oxidized-ferredoxins

Classes: Polyketide Biosynthesis; Secondary Metabolite Biosynthesis